# KCNJ1
Type: protein
Organism: Homo sapiens
Identifier: P48048
Protein name: ATP-sensitive inward rectifier potassium channel 1

Curated causal relations that act on it:
PRKCD (Protein kinase C delta type) up-regulates the activity of KCNJ1.
  Evidence (PMID 8621594; Homo sapiens): To determine whether this channel is a substrate for PKA, ROMK tagged with the hemagglutinin epitope was transiently transfected into HEK293 cells. In vitro labeling of immunoprecipitated proteins from transfected cells showed that ROMK could be phosphorylated by PKA.   Taken together, these results provide strong evidence that direct phosphorylation of the channel polypeptide by PKA is involved in channel regulation and PKA-dependent phosphorylation is essential for ROMK channel activity.

PKC (protein family: PRKCG, PRKCB, PRKCA, PRKCH, PRKCI, PRKCE, PRKCQ, PRKCZ, PRKCD) up-regulates the activity of KCNJ1 by phosphorylation at Ser201 (FSKNAVIsKRGGKLC), Ser4 (sSRNVFDT).
  Evidence (PMID 12221079; in vitro): We conclude that ROMK1 is a substrate of PKC and that serine residues 4 and 201 are the two main PKC phosphorylation sites that are essential for the expression of ROMK1 in the cell surface.

PRKCA (Protein kinase C alpha type) down-regulates the activity of KCNJ1 by phosphorylation at Thr193 (KKRAKTItFSKNAVI).
  Evidence (PMID 22139477; in vitro): The giant patch clamp together with site direct mutagenesis revealed that Thr-193 is the phosphorylation site on PKC that regulates the pH(i) sensitivity of ROMK1 channels. Mutation of PKC-induced phosphorylation sites (T193A) decreases the pH(i) sensitivity and increases the interaction of channel-PIP(2).

SRC (Proto-oncogene tyrosine-protein kinase Src) down-regulates KCNJ1 by phosphorylation at Tyr337 (SKTKEGKyRVDFHNF).
  Evidence (PMID 12217858; Homo sapiens): Addition of active c-src and [32p]atp to the purified romk1 protein resulted in the phosphorylation of the romk1 protein. However, c-src did not phosphorylate r1y337a in which tyrosine residue 337 was mutated to alanine. Furthermore, phosphopeptide mapping identified two phosphopeptides from the trypsin-digested romk1 protein.
  Evidence (PMID 12556363; Homo sapiens): Inhibition of c-src with herbimycin a significantly decreased the tyrosine phosphorylation level of romk1... tyrosine dephosphorylation enhances the exocytosis of romk1